MNXR200407: reaction in the MetaNetX namespace

Reaction: an L-alanyl-[tRNAPro] (MNXM162942) + AMP (MNXM728294) = L-alanyl-5'-AMP (MNXM164863) + a tRNAPro (MNXM90667)
Not balanced or not checked.

The same reaction in each source database:
- MetaCyc RXN-23939: (L-alanyl)adenylate + a tRNAPro => an L-alanyl-[tRNAPro] + AMP + H+
